Shelterin complex
Organism: Homo sapiens
Source: HGNC, mainclass

Members (6):
ACD, POT1, TERF1, TERF2, TERF2IP, TINF2